EC 2.8.2.15, steroid sulfotransferase (SABIO-RK enzyme)
Other names: 3'-phosphoadenylyl-sulfate:phenolic-steroid sulfotransferase; steroid alcohol sulfotransferase
Class: Transferases > Transferring sulfur-containing groups > Sulfotransferases

Reactions measured:
- 3'-Phosphoadenylyl sulfate + Estradiol-17beta <-> Adenosine 3',5'-bisphosphate + Estradiol-17beta 3-sulfate
- 3'-Phosphoadenylyl sulfate + 2-Methoxyestrone <-> Adenosine 3',5'-bisphosphate + 2-Methoxyestrone 3-sulfate
- 3'-Phosphoadenylyl sulfate + 2-Methoxyestradiol-17beta <-> Adenosine 3',5'-bisphosphate + 2-Methoxyestradiol-17beta 3-sulfate
- 3'-Phosphoadenylyl sulfate + Estrone <-> Adenosine 3',5'-bisphosphate + Estrone 3-sulfate
- 3'-Phosphoadenylyl sulfate + Phenolic steroid <-> Adenosine 3',5'-bisphosphate + Steroid O-sulfate
- 3'-Phosphoadenylyl sulfate + Diethylstilbestrol <-> Adenosine 3',5'-bisphosphate + Diethylstilbestrol sulfate